# SLC35C1 mutation
KEGG variant 55343v1, Homo sapiens
Type: Loss of function
Gene: SLC35C1  GDP-fucose transporter 1 isoform a

## Variations
  mutations; OmimVar: 605881

## Networks
  N-Glycan biosynthesis (nt06015)
  Blood group carbohydrate antigen biosynthesis (nt06035)

## Diseases
  Congenital disorders of glycosylation type II (H00119)

## References
  Dauber A et al. Congenital disorder of fucosylation type 2c (LADII) presenting with short stature and developmental delay with minimal adhesion defect. Hum Mol Genet 23:2880-7 (2014) PMID:24403049
